UBA2 (Homo sapiens): relations recorded in Comparative Toxicogenomics Database
Pathway Commons computed the links between genes from records about chemicals. Many just mean that two genes share a chemical or a treatment in the cited papers.

UBA2 changes the state of EEF2 [PMID 21554491].
UBA2 has its expression controlled by FGF2 [PMID 37664457].
UBA2 has its state changed by AQP7 [PMID 11972053, 32406909]; AQP9 [PMID 11972053, 19341753, 32406909]; AS3MT [PMID 28537708, 32406909]; CTSL [PMID 23968587, 32406909]; GSTO1 [PMID 16930657, 32406909]; PNP [PMID 12928150, 19248796, 32406909]; SLCO1B1 [PMID 16479312, 32406909].
UBA2 is affected by 2,3,7,8-tetrachlorodibenzodioxine [PMID 21570461, 22574217]; Aflatoxin B2 alpha [PMID 30157460]; Cuprizon [PMID 34122009]; FR900359 [PMID 37730182]; Gold [PMID 25523186]; Nicotine [PMID 21554491]; acetylsalicylic acid [PMID 15928584]; all-trans-retinoic acid [PMID 33167477]; ammonium hexachloroplatinate [PMID 19527780]; aristolochic acid A [PMID 33212167]; arsenite(3-) [PMID 32406909]; benzatropine [PMID 34122009]; benzo[a]pyrene [PMID 30157460]; benzo[a]pyrene diol epoxide I [PMID 19150397]; bisphenol F [PMID 34186270]; clozapine [PMID 34122009]; cyclosporin A [PMID 19770486, 20106945]; dicrotophos [PMID 28302478]; hexamethylene diisocyanate [PMID 19527780]; ivermectin [PMID 32959892]; ozone [PMID 35430440]; sunitinib [PMID 31533062]; trimellitic anhydride [PMID 19527780]; valproic acid [PMID 23179753].
UBA2 is in a complex with G3BP1.